Left side:
- (21S)-21-acetoxyl-apo-melianone [(21S)-21-acetyl-apo-melianone]: CHEBI:231456; formula C32H48O6, charge 0; SMILES CC(=O)O[C@@H]1O[C@@H]([C@@H]2OC2(C)C)C[C@H]1[C@@H]1CC=C2[C@]3(C)[C@H](O)C[C@H]4C(C)(C)C(=O)CC[C@]4(C)[C@H]3CC[C@]21C
- reduced [NADPH--hemoprotein reductase]: GENERIC:11964; reactive part FMNH2 (CHEBI:57618)
- O2 [dioxygen]: CHEBI:15379; formula O2, charge 0; SMILES O=O
Right side:
- (21S)-21-acetyl-1-hydroxy-apo-melianone: CHEBI:231465; formula C32H48O7, charge 0; SMILES CC(=O)O[C@@H]1O[C@@H]([C@@H]2OC2(C)C)C[C@H]1[C@@H]1CC=C2[C@]3(C)[C@H](O)C[C@H]4C(C)(C)C(=O)CC(O)[C@]4(C)[C@H]3CC[C@]21C
- oxidized [NADPH--hemoprotein reductase]: GENERIC:11965; reactive part FMN (CHEBI:58210)
- H2O [water]: CHEBI:15377; formula H2O, charge 0; SMILES O
- H(+) [hydron]: CHEBI:15378; formula H, charge 1; SMILES [H+]
Reaction SMILES (left to right): [H][C@]12CC[C@]3(C)C(=CC[C@@]3([H])[C@@H]3C[C@H]([C@@H]4OC4(C)C)O[C@H]3OC(C)=O)[C@]1(C)[C@H](O)C[C@@]1([H])C(C)(C)C(=O)CC[C@]21C.CC1=C(C)C=C2C(=C1)NC1=C(NC(=O)NC1=O)N2C[C@H](O)[C@H](O)[C@H](O)COP(=O)([O-])[O-].O=O>>[H][C@]12CC[C@]3(C)C(=CC[C@@]3([H])[C@@H]3C[C@H]([C@@H]4OC4(C)C)O[C@H]3OC(C)=O)[C@]1(C)[C@H](O)C[C@@]1([H])C(C)(C)C(=O)CC(O)[C@]21C.CC1=C(C)C=C2C(=C1)/N=C1/C(=O)[N-]C(=O)N=C1N2C[C@H](O)[C@H](O)[C@H](O)COP(=O)([O-])[O-].[H]O[H].[H+]
Status: approved, chemically balanced.

Enzymes curated in Swiss-Prot (1 proteins, 1 organisms):
- Melia azedarach (Chinaberry tree): CYP88A164, (21S)-21-acetyl-1-hydroxy-apo-melianone synthase CYP88A164 (P0DXH4; physiological direction left-to-right; experimental; PMID:36701471)

Literature: PMID:36701471

These participants make up RHEA:80315: (21S)-21-acetoxyl-apo-melianone + reduced [NADPH--hemoprotein reductase] + O2 = (21S)-21-acetyl-1-hydroxy-apo-melianone + oxidized [NADPH--hemoprotein reductase] + H2O + H(+)
